# INSRR
Organism: Homo sapiens
Identifier: P14616
Protein name: Insulin receptor-related protein

Regulation collected from pathway and interaction resources:
1. INSR (Insulin receptor) acts on INSRR [BioGRID, HINT, HPRD, IntAct, PhosphoPoint; PMID 8916919, 33961781, 35384245]
2. Signalling regulators without a cited paper, each activates INSRR: BDNF, EGF, IGF1, INS, PDGFA, PDGFB, PDGFC, PDGFD, TGFA [Wang]
3. Binding partners, no direction known: HSP90AB1 [HINT, IntAct; PMID 33961781, 22939624]

Intercellular roles and location: cell surface, extracellular, intracellular, plasma membrane transmembrane, receptor, transmembrane, transmembrane predicted